Target: PAAT
Organism: Homo sapiens
Identifier: Q9H8K7
Protein name: ATPase PAAT

Regulation collected from pathway and interaction resources:
Binding partners, no direction known: CLTC [HINT, HPRD, IntAct, Lit-BM-17; PMID 26496610, 33961781, 16169070]

Intercellular roles and location: intracellular